Gemifloxacin (INN)
KEGG drug D08012
Also called: Factiv (TN)

Properties
* Formula: C18H20FN5O4
* Exact mass: 389.1499
* Mol weight: 389.38

Efficacy
* Antibacterial, Nucleic acid biosynthesis inhibitor

Targets
* DNA gyrase
* topoisomerase IV

Class
* Antibacterial
* DG01550  Quinolone
* DG01549  Fluoroquinolone

Classification
* Anatomical Therapeutic Chemical (ATC) classification > J ANTIINFECTIVES FOR SYSTEMIC USE > J01 ANTIBACTERIALS FOR SYSTEMIC USE > J01M QUINOLONE ANTIBACTERIALS > J01MA Fluoroquinolones > J01MA15 Gemifloxacin
* Drug groups > Antibacterial > DG01550  Quinolone > DG01549  Fluoroquinolone > DG00627  Gemifloxacin
* Antimicrobials > Antibacterials > Nucleic acid synthesis inhibitor > Fluoroquinolone

Comment
* ATC code: J01MA15
* Chemical structure group: DG00627

Cross-references
* CAS: 204519-64-2
* PubChem: 96024705
* LigandBox: D08012
